indole-3-acetate inactivation VI

Organisms with evidence: Solanum lycopersicum
Source: PlantCyc 17.0

Identifier: PWY-5797
Pathway class: Indole-3-acetate Inactivation
Expected taxonomic range: Embryophyta
References: PMID 16653145, 15749753, 16664134, 11154354, 17628621

Summary:
IAA (indole-3-acetic acid), one of the most common active forms of the phytohormone auxin, is often present in conjugated forms. Free IAA is involved in regulating many aspects of plant growth from embryogenesis to root and shoot development and reproduction. Meanwhile, conjugated forms of auxin play varied roles: some still have biological activity, others serve as inactive storage forms, and some appear to be permanently inactivated [PMID 15749753]. IAA-amino acid conjugates have been identified and studied in many species, including Arabidopsis thaliana [PMID 15749753], cucumber (Cucumis sativus) [PMID 16664134], Scots pine (Pinus sylvestris) [PMID 11154354], and rice (Oryza sativa) [PMID 17628621, 15849417], and an IAA-N-glucosyl conjugate has been detected in rice [PMID 17628621]. These is also now evidence for an oxidized form of IAA-Asp that can be linked to one or two glucose molecules via the nitrogen of the indole portion of IAA. These compounds were identified in green pericarp discs of tomato (Solanum lycopersicum). Tracer studies using radioactively labeled-IAA indicate that green pericarp discs of tomato generate an IAA-glucose compound, with an unknown site of glucose attachment (reaction not shown) [PMID 16653145]. IAA-glucose may act as an auxin reservoir since the ester bond is easily hydrolyzed in this tissue to release free IAA. On the other hand, IAA-Asp, also generated by the pericarp discs, appears to be a nonhydrolyzable IAA conjugate destined for further modification and degradation [PMID 16653145], but the biological activities of these downstream metabolites has not been tested. Further work will be required to determine whether the hypothetical reactions proposed in this pathway occur in vivo and to ascertain the functional importance of this pathway in tomato and other plant species.

Steps:
1. (indol-3-yl)acetate + L-aspartate + ATP => H+ + (indol-3-yl)acetyl-L-aspartate + AMP + pyrophosphate (EC 6.3; RXN-2946)
   enzyme: indole-3-acetyl-aspartate synthetase [Arabidopsis thaliana], encoded by AT1G28130; evidence: PMID 15659623. Note: By conjugating amino acids to the potent phytohormone, indole-3-acetic acid (IAA), this enzyme helps to reduce the level of free auxin available in cells. GH3.17 can use a wide variety of amino acids as substrates in vitro, but the exact reactions catalyzed by this enzyme in vivo remain unknown.
   enzyme: indole-3-acetyl-aspartate synthetase [Arabidopsis thaliana], encoded by AT2G23170; evidence: PMID 15659623. Note: By conjugating amino acids to the potent phytohormone, indole-3-acetic acid (IAA), this enzyme helps to reduce the level of free auxin available in cells. GH3.2 can use a wide variety of amino acids as substrates and it can also act on indole-3-butyric acid in vitro, but the exact reactions catalyzed by this enzyme in vivo remain unknown.
   enzyme: indole-3-acetyl-aspartate synthetase [Arabidopsis thaliana], encoded by AT4G27260; evidence: PMID 15659623. Note: By conjugating amino acids to the potent phytohormone, indole-3-acetic acid (IAA), this enzyme helps to reduce the level of free auxin available in cells. GH3.5 can use a wide variety of amino acids as substrates and it can also act on indole-3-butyric acid in vitro, but the exact reactions catalyzed by this enzyme in vivo remain unknown.
   enzyme: indole-3-acetyl-aspartate synthetase [Arabidopsis thaliana], encoded by AT5G54510; evidence: PMID 15659623. Note: By conjugating amino acids to the potent phytohormone, indole-3-acetic acid (IAA), this enzyme helps to reduce the level of free auxin available in cells. GH3.6 can use a wide variety of amino acids as substrates and it can also act on indole-3-butyric acid in vitro, but the exact reactions catalyzed by this enzyme in vivo remain unknown.
   enzyme: indole-3-acetyl-aspatate synthetase [Arabidopsis thaliana], encoded by AT1G59500; evidence: PMID 15659623. Note: By conjugating amino acids to the potent phytohormone, indole-3-acetic acid (IAA), this enzyme helps to reduce the level of free auxin available in cells. GH3.4 can use a wide variety of amino acids as substrates and it can also act on indole-3-butyric acid in vitro, but the exact reactions catalyzed by this enzyme in vivo remain unknown.
   enzyme: indole-3-acetyl-asparate synthetase [Arabidopsis thaliana], encoded by AT4G37390; evidence: PMID 15659623. Note: By conjugating amino acids to the potent phytohormone, indole-3-acetic acid (IAA), this enzyme helps to reduce the level of free auxin available in cells. GH3.2 can use a wide variety of amino acids as substrates and it can also act on indole-3-butyric acid in vitro, but the exact reactions catalyzed by this enzyme in vivo remain unknown.
2. (indol-3-yl)acetyl-L-aspartate => (2-oxindol-3-yl)acetyl-L-aspartate (RXN-3184)
   no enzyme is linked to this step in the database
3. a glucosylated D-glucose acceptor + (2-oxindol-3-yl)acetyl-L-aspartate => a non glucosylated D-glucose acceptor + N-(β-glucosyl)-(oxindol-3-yl)acetyl-aspartate (EC 2.4.1; RXN-9097)
   no enzyme is linked to this step in the database
4. a glucosylated D-glucose acceptor + N-(β-glucosyl)-(oxindol-3-yl)acetyl-aspartate => a non glucosylated D-glucose acceptor + N-[β-glucosyl-(1,4)-β-glucosyl]-(oxindol-3-yl)acetyl-aspartate (EC 2.4.1; RXN-9102)
   no enzyme is linked to this step in the database

Genes (6): AT1G28130, AT2G23170, AT4G27260, AT5G54510, AT1G59500, AT4G37390
